Compound: GDP-4-dehydro-6-deoxy-L-mannose
KEGG compound C05344
Also called: GDP-4-oxo-6-deoxy-L-mannose; GDP-4-oxo-L-rhamnose

## Properties
  Formula: C16H23N5O15P2
  Exact mass: 587.0666
  Mol weight: 587.3258

## Cross-references
  PubChem: 7722
  ChEBI: 27719
  3DMET: B01845
  NIKKAJI: J2.755.627B
